Advanced Computational Methodologies Used in the Discovery of New Natural Anticancer Compounds
Advanced Computational Methodologies Used in the Discovery of New Natural Anticancer Compounds. Vivek P. Chavda, et al. Front Pharmacol. 2021;12:702611. PMC8416109, F5

Multitarget based screening of anticancer natural compounds. Pro-inflammatory mediators like TNFα, JL2, JL12, etc. binds to the receptor on the cell surface which undergoes a conformational change and activates JNK 1/2. JNK1/2 phosphorylation leads to apoptosis that releases inflammatory factors like NFKβ that also releases inflammatory factors like TNF-α which plays role in cell death amplification. IL6 activates JAK/STAT pathway that results in cancer cell proliferation. TGFFβ also activates various pathways leading to liver fibrosis. EGFR binds to the cell surface receptor that activates GRB2. Phosphorylation of GRB2 activates the downstream pathway as GABI further activates P13K that activates AKT leading to cell survival. Natural fragments like indole, quinoline, isoquinoline, and piperidine inhibit both the inflammation pathway and EGFR in cancer cell growth.

Possible Homo sapiens genes, matched automatically to the figure's text: EGFR, GRB2, GAB1
